Reaction: NADH (MNXM10) + H(+) (MNXM1) + m-xylene (MNXM3300) + O2 (MNXM735438) = 3-methylbenzyl alcohol (MNXM3486) + NAD(+) (MNXM8) + H2O (WATER)
Mass and charge balanced.
Compounds:
- NADH (MNXM10; chebi:57945), C21H27N7O14P2, charge -2, SMILES NC(=O)C1=CN([C@@H]2O[C@H](COP(=O)([O-])OP(=O)([O-])OC[C@H]3O[C@@H](N4C=NC5=C4N=CN=C5N)[C@H](O)[C@@H]3O)[C@@H](O)[C@H]2O)C=CC1
- H(+) (MNXM1; mnx:PROTON), H, charge 1, SMILES [H+]
- m-xylene (MNXM3300; chebi:28488), C8H10, charge 0, SMILES CC1=CC=CC(C)=C1
- O2 (MNXM735438; chebi:15379), O2, charge 0, SMILES O=O
- 3-methylbenzyl alcohol (MNXM3486; chebi:27995), C8H10O, charge 0, SMILES CC1=CC=CC(CO)=C1
- NAD(+) (MNXM8; chebi:57540), C21H26N7O14P2, charge -1, SMILES NC(=O)C1=CC=C[N+]([C@@H]2O[C@H](COP(=O)([O-])OP(=O)([O-])OC[C@H]3O[C@@H](N4C=NC5=C4N=CN=C5N)[C@H](O)[C@@H]3O)[C@@H](O)[C@H]2O)=C1
- H2O (WATER; mnx:WATER), H2O, charge 0, SMILES [H]O[H]

The same reaction in each source database:
- BiGG: H2O H2O + Nicotinamide adenine dinucleotide + 3-methylbenzyl alcohol = H+ + Nicotinamide adenine dinucleotide - reduced + O2 O2 + M-Xylene
- ModelSEED: NADH + O2 + H+ + m-Xylene = H2O + NAD + 3-methylbenzylalcohol

Names: Toluene monooxygenase pWW0; R05443
EC numbers: 1.14.13.-; 1.14.13.dw; 1.14.15.-
Source identifiers: BiGG MXMO, ModelSEED rxn03743
MetaNetX MNXR145742
